GOT1 (Homo sapiens): relations recorded in Comparative Toxicogenomics Database
This database curates links between chemicals and genes. Its gene-to-gene pairs are inferred by rule, often only because both genes are linked to the same chemical, so the cited papers may not show a direct effect.

GOT1 has its expression controlled by INS [PMID 28628672].
GOT1 has its state changed by AQP7 [PMID 11972053, 32406909]; AQP9 [PMID 11972053, 19341753, 32406909]; AS3MT [PMID 28537708, 32406909]; ATOX1 [PMID 15359738, 32278528]; ATP7A [PMID 11350187, 14985339, 15359738, 15467011, 15923132, 21336677 and 5 more]; ATP7B [PMID 15359738, 16549536, 24368744, 24522273, 32278528]; CLDN3 [PMID 15359738, 23053666]; CLDN4 [PMID 15359738, 23053666]; CTSL [PMID 23968587, 32406909]; CYP3A4 [PMID 24246759, 36442613]; GSTO1 [PMID 16930657, 32406909]; GSTP1 [PMID 24246759, 36442613]; MTHFR [PMID 15359738, 24583748]; OGA; PNP [PMID 12928150, 19248796, 32406909]; SCO1 [PMID 15359738, 21563821]; SCO2 [PMID 15359738, 21563821, 23345593]; SELENBP1 [PMID 15359738, 23720494]; SLC31A1 [PMID 15359738, 25594011, 32278528]; SLC31A2 [PMID 15359738, 24522273]; SLCO1B1 [PMID 16479312, 32406909]; SMIM1 [PMID 15359738, 23720494].
GOT1 is affected by (Z)-3-butylidenephthalide [PMID 23770345]; 17beta-estradiol [PMID 19167446, 20660070]; 2,3,7,8-tetrachlorodibenzodioxine [PMID 15328365, 15800033, 16960034, 19770486, 20106945, 21632981 and 4 more]; 2-methylcholine [PMID 21179406]; 3-isobutyl-1-methyl-7H-xanthine [PMID 28628672]; Arsenic Trioxide [PMID 19364129, 20458559]; Bisphenol B [PMID 34186270]; Copper; Enterolactone [PMID 19167446]; Glucose [PMID 26811028]; N-acetylsphingosine [PMID 33959992]; PCB138 [PMID 21703328]; adefovir pivoxil [PMID 25596134]; aflatoxin B1 [PMID 21641981]; anthra[1,9-cd]pyrazol-6(2H)-one [PMID 33959992]; aristolochic acid A [PMID 33212167]; arsenite(3-) [PMID 32406909]; benzo[a]pyrene [PMID 20504355, 21632981, 26238291]; benzo[a]pyrene diol epoxide I [PMID 26238291]; bisphenol A [PMID 28628672, 30903817, 34186270, 35887390, 37567409]; cadmium dichloride [PMID 17098586, 24527689]; carbamazepine [PMID 24752500]; cidofovir anhydrous [PMID 25596134]; cisplatin [PMID 19561079]; copper(II) sulfate [PMID 19549813].
GOT1 is affected by coumestrol [PMID 19167446]; cyclosporin A [PMID 20106945, 21632981, 25562108, 25596134]; deguelin [PMID 33512557]; dexamethasone [PMID 28628672]; diclofenac [PMID 24752500, 36442613]; dicrotophos [PMID 28302478]; dioxygen [PMID 25596134]; disodium selenite [PMID 24383545]; doxorubicin [PMID 29803840]; endocrine disruptor [PMID 34715266]; enzalutamide [PMID 30940724]; enzyme inhibitor [PMID 23301498]; estrogen [PMID 3992737]; ethanol [PMID 29432896]; hydrogen peroxide [PMID 37894611]; hydroquinone [PMID 31256213]; ibuprofen [PMID 25596134]; icariside II [PMID 35802278]; indometacin [PMID 28628672]; ivermectin [PMID 32959892]; malaoxon [PMID 36442613]; oltipraz [PMID 33959992]; oxaloacetic acid [PMID 26811028]; ozone [PMID 35430440]; paracetamol [PMID 22230336, 32479839, 33959992, 36126895].
GOT1 is affected by perfluorohexanesulfonic acid [PMID 37355130]; perfluorooctanoic acid [PMID 26879310]; potassium chromate [PMID 22714537]; progesterone [PMID 18037150, 20660070, 20726854]; sunitinib [PMID 31533062]; thifluzamide [PMID 33512557]; titanium dioxide [PMID 23825117]; triclosan [PMID 30510588]; tris(2-butoxyethyl) phosphate [PMID 29024780]; tunicamycin [PMID 22378314, 33545341]; urethane [PMID 28818685]; valproic acid [PMID 23179753, 25979313, 28001369, 29154799, 29501571]; zoledronic acid [PMID 25596134].
GOT1 is in a complex with G3BP1.